# Benzoylacetyl-CoA + CoA <=> Benzoyl-CoA + Acetyl-CoA
KEGG reaction R05506

[Equation]
Benzoylacetyl-CoA + CoA <=> Benzoyl-CoA + Acetyl-CoA

[Compounds]
CoA (C00010, C21H36N7O16P3S)
Acetyl-CoA (C00024, C23H38N7O17P3S)
Benzoyl-CoA (C00512, C28H40N7O17P3S)
Benzoylacetyl-CoA (C07118, C30H42N7O18P3S)

[Substrate-product pairs]
CoA / Benzoyl-CoA (RC00004)
Acetyl-CoA / Benzoylacetyl-CoA (RC00326)
Benzoyl-CoA / Benzoylacetyl-CoA (RC02898)

[Pathways]
Ethylbenzene degradation (map00642)
Microbial metabolism in diverse environments (map01120)
Degradation of aromatic compounds (map01220)

[Enzymes]
acetyl-CoA C-acyltransferase (EC 2.3.1.16)
(EC 2.3.1.-)

[Orthologs]
acetyl-CoA acyltransferase (fadA, fadI, K00632): E. coli fadI, fadA

[Comment]
benzoyl acetyl-CoA thiolase
